MNXR170579: reaction in the MetaNetX namespace

Reaction: 2 Fe(II)-[cytochrome b5] (MNXM1090125) + an N-acyleicosasphinganine (MNXM119991) + O2 (MNXM735438) = 2 Fe(III)-[cytochrome b5] (MNXM1090126) + an N-acyleicosasphing-4-enine (MNXM727274) + 2 H2O (WATER)
Not balanced or not checked.
Compounds:
- Fe(II)-[cytochrome b5] (MNXM1090125; rheaG:10438)
- an N-acyleicosasphinganine (MNXM119991; chebi:71984), C21H42NO3*, charge 0, SMILES [*]C(=O)N[C@@H](CO)[C@H](O)CCCCCCCCCCCCCCCCC
- O2 (MNXM735438; chebi:15379), O2, charge 0, SMILES O=O
- Fe(III)-[cytochrome b5] (MNXM1090126; rheaG:10439)
- an N-acyleicosasphing-4-enine (MNXM727274; chebi:71986), C21H40NO3*, charge 0, SMILES [*]C(=O)N[C@@H](CO)[C@H](O)/C=C/CCCCCCCCCCCCCCC
- H2O (WATER; mnx:WATER), H2O, charge 0, SMILES [H]O[H]

The same reaction in each source database:
- Rhea 55800: an N-acyleicosasphinganine + 2 Fe(II)-[cytochrome b5] + O2 + 2 H(+) = an N-acyleicosasphing-4-enine + 2 Fe(III)-[cytochrome b5] + 2 H2O
